Transferred to 2.4.99.18
EC 2.4.1.119
Class: Transferases > Glycosyltransferases > Hexosyltransferases

Comment:
Transferred entry: dolichyl-diphosphooligosaccharideprotein glycotransferase. As the enzyme transfers more than one hexosyl group, it has been transferred to EC 2.4.99.18, dolichyl-diphosphooligosaccharideprotein glycotransferase

History:
EC 2.4.1.119 created 1984, deleted 2012
